LMCD1: innate immunity interactions
Curated in InnateDB. Organism: Homo sapiens.

- APP interacts with LMCD1 (physical association). protein array, PMID 21832049
- IKBKG interacts with LMCD1 (physical association). protein array, PMID 20098747